Hepatic pannexin‐1 mediates ST2+ regulatory T cells promoting resolution of inflammation in lipopolysaccharide‐induced endotoxemia
Hepatic pannexin‐1 mediates ST2+ regulatory T cells promoting resolution of inflammation in lipopolysaccharide‐induced endotoxemia. Pusen Wang, et al. Clin Transl Med. 2022 May;12(5):e849. PMC9121315, F9

Schematic of the mechanism by which the hepatic PANX1‐IL‐33 axis is regulated by the ATP‐P2X7 pathway and targets ST2+ Tregs to attenuate LPS‐induced endotoxemia

Candidate Homo sapiens genes, from OCR of the figure and alias matching: ST2, IL33, PANX1, NLRP3, TLR4
